Organism: Homo sapiens

Ligands in cell-cell communication lists:
- IL18 (Interleukin-18): listed by CellTalkDB, LIANA consensus, LRdb, OmniPath ligrecextra; PMID 24115947, 11907126, 10023777, 10655506, 18203261, 12381835, 35398099, 11278524, 10094485

Receptor: IL18BP
Protein name: Interleukin-18-binding protein